MNXR123340: RXN0-6950.c

Reaction: S-adenosyl-L-homocysteine (MNXM1102167) + an N7-methylguanine2069 in 23S rRNA (MNXM14409) = S-adenosyl-L-methionine (MNXM1363767) + a guanine2069 in 23S rRNA (MNXM14397)
Mass and charge balanced.
Compounds:
- S-adenosyl-L-homocysteine (MNXM1102167; chebi:57856), C14H20N6O5S, charge 0, SMILES NC1=NC=NC2=C1N=CN2[C@@H]1O[C@H](CSCC[C@H]([NH3+])C(=O)[O-])[C@@H](O)[C@H]1O
- an N7-methylguanine2069 in 23S rRNA (MNXM14409; metacycM:23S-rRNA-N7-methylguanine-2069), C11H14N5O11P2*2, charge -1, SMILES [*]OP(=O)([O-])OC[C@H]1O[C@@H](N2C=[N+](C)C3=C2N=C(N)NC3=O)[C@H](O)[C@@H]1OP(=O)([O-])O[*]
- S-adenosyl-L-methionine (MNXM1363767; chebi:59789), C15H23N6O5S, charge 1, SMILES C[S+](CC[C@H]([NH3+])C(=O)[O-])C[C@H]1O[C@@H](N2C=NC3=C2N=CN=C3N)[C@H](O)[C@@H]1O
- a guanine2069 in 23S rRNA (MNXM14397; metacycM:23S-rRNA-guanine-2069), C10H11N5O11P2*2, charge -2, SMILES [*]OP(=O)([O-])OC[C@H]1O[C@@H](N2C=NC3=C2N=C(N)NC3=O)[C@H](O)[C@@H]1OP(=O)([O-])O[*]
EC numbers: 2.1.1.-; 2.1.1.264 (23S rRNA (guanine(2069)-N(7))-methyltransferase)

The same reaction in each source database:
- MetaCyc RXN0-6950: S-adenosyl-L-methionine + a guanine2069 in 23S rRNA => an N7-methylguanine2069 in 23S rRNA + S-adenosyl-L-homocysteine
- ModelSEED rxn26465 (RXN0-6950.c): S-Adenosyl-L-methionine + 23S-rRNA-guanine-2069 = S-Adenosyl-homocysteine + 23S-rRNA-N7-methylguanine-2069
